Organism: Aspergillus kawachii IFO 4308
Core enzymes: HR-PKS

Genes, in cluster order
- akmlA (AKAW_03689; GAA85575.1): polyketide synthase AkmlA
- akmlB (AKAW_03690; GAA85576.1): thioesterase AkmlB
- akmlC (AKAW_03691; GAA85577.1): GPI ethanolamine phosphate transferase AkmlC
- akmlD (FAA01289.1): cytochrome P450 monooxygenase AkmlD

References: PMID 32663020, doi:10.1021/acs.orglett.0c01975

The cluster makes AKML D (FunBGCs FBGC00576).